Reaction: UDP-N-acetyl-alpha-D-mannosamine = UDP-N-acetyl-alpha-D-glucosamine
Mass and charge balanced.

The same reaction in each source database:
- BiGG: UDP-N-acetyl-D-mannosamine = UDP-N-acetyl-D-glucosamine
- KEGG: UDP-N-acetyl-alpha-D-glucosamine <=> UDP-N-acetyl-D-mannosamine
- MetaCyc: UDP-N-acetyl-alpha-D-glucosamine <=> UDP-N-acetyl-alpha-D-mannosamine
- Rhea: UDP-N-acetyl-alpha-D-glucosamine = UDP-N-acetyl-alpha-D-mannosamine
- SABIO-RK: UDP-N-acetyl-D-glucosamine = UDP-N-acetyl-D-mannosamine
- ModelSEED: UDP-N-acetylglucosamine = UDP-N-acetyl-D-mannosamine

Names: UDP-N-acetylglucosamine 2-epimerase; UDP-N-acetyl-D-glucosamine 2-epimerase (Hydrolysis); UDP-N-acetyl-D-glucosamine 2-epimerase; R00420; UDP-N-acetylglucosamine 2'-epimerase; uridine diphosphate-N-acetylglucosamine-2'-epimerase; uridine diphospho-N-acetylglucosamine 2'-epimerase; uridine diphosphoacetylglucosamine 2'-epimerase; UDP-N-acetylglucosamine 2-epimerase (non-hydrolyzing)
EC numbers: 5.1.3.14 (UDP-N-acetylglucosamine 2-epimerase (non-hydrolyzing))
Source identifiers: BiGG UAG2E, BiGG UAG2EMA_1, KEGG R00420, MetaCyc UDPGLCNACEPIM-RXN, Rhea 17213, SABIO-RK 875, ModelSEED rxn00297
MetaNetX MNXR151539
